Text mining of the figure suggests these Homo sapiens genes: NF2, FAT4, SAV1, MST1, RASSF6, AJUBA, LATS1, SMAD2

Caption: Hippo signaling pathway in podocytes after GSK3β knockdown. Red represents the phosphorylation proteins with higher levels in the lentivirus-mediated GSK-3β knockdown group than in the control group, green represents the phosphorylation proteins with lower levels, and gray represents no difference detected proteins.
Paper: Proteome and Phosphoproteome Analyses Reveal the Kinase Regulatory Network Involved in Glycogen Synthesis Kinase 3β. Mingyang Hu, et al. Front Genet. 2021;12:657140. PMC8059835, F8
Pathway figure: Hippo signaling pathway in podocytes after GSK3B knockdown
